Pathway figure: Intracellular immune ecosystem in a virus infected cell
Paper: Immune Ecosystem of Virus-Infected Host Tissues. Mohamed Maarouf, et al. Int J Mol Sci. 2018 May;19(5):1379. PMC5983771, F1
Candidate Homo sapiens genes, from OCR of the figure and alias matching: TLR2, TLR4, TLR3, STAT2, STAT1, TLR5, TLR8, TLR9, TLR7, MYD88, IRF3, IRF9, IRF5, MAVS

Caption: Intracellular immune ecosystem in a virus infected cell. Shown are systemic interactions between virus and host intracellular components involved in the general signaling pathways to induce interferons (IFNs) and IFN-inducible antiviral genes (ISGs). Briefly, upon detection of pathogen associate molecular patterns (PAMPs) by pattern recognition receptors (PRRs), PRR-dependent signaling activates intracellular transcriptional factors such as nuclear factor κB (NF-κB), interferon regulatory factors (IRFs), and others. Activated transcriptional factors translocate into the nucleus and induce type I IFN production. IFN binds to their respective receptors (the interferon-α/β receptor (IFNAR)/IFN-γ-R) to induce activation of the janus kinase-signal transducer and activator of transcription (JAK-STAT) pathway, which in turn activates the transcription complex. Activated transcriptional factors (interferon-stimulated gene factor 3 (ISGF3)/gamma interferon activation factor (GAF)) mediate in the induction of antiviral ISGs. However, viruses have evolved various strategies to counter against antiviral immunity or hijack cellular machinery to survive inside a host cell for their multiplication. Interacting viruses are shown in the yellow triangles. (Ap-1: Activator protein 1; GAF: Gamma interferon activation factor; HBV: Hepatitis B virus; HCV: Hepatitis C virus; IAV: Influenza A virus; IFNAR: The interferon-α/β receptor; IFNGR: Interferon-gamma receptor; IRF: Interferon regulatory factors; ISGF3: Interferon-stimulated gene factor 3; ISGs: interferon-stimulated genes; IκBα: nuclear factor of kappa light polypeptide gene enhancer in B-cells inhibitor, alpha; JAK: Janus kinase; MAVS: Mitochondrial antiviral-signaling protein; NF-κB: nuclear factor kappa-light-chain-enhancer of activated B cells; ORFV: Orf Virus; PRRSV: Porcine reproductive and respiratory syndrome virus; Pesti: Pestivirus; RIG-I; retinoic acid-inducible gene I; Reo: Reovirus; STAT: Signal transducer and activator of transcription; TLR: Toll-like receptors; TRIF: TIR-domain-containing adapter-inducing interferon-β; TYK: Tyrosine kinase; WNV: West Nile virus).
